Inhibition of the canonical Wnt signaling pathway by a Beta-catenin/CBP inhibitor prevents heart failure by ameliorating cardiac hypertrophy and fibrosis
Inhibition of the canonical Wnt signaling pathway by a β-catenin/CBP inhibitor prevents heart failure by ameliorating cardiac hypertrophy and fibrosis. Thanachai Methatham, et al. Sci Rep. 2021;11:14886. PMC8295328, F6

Summary of the proposed pathways of the role of ICG001 to attenuate cardiac hypertrophy and ameliorate cardiac fibrosis induced by pressure overload. ICG001 prevented heart failure induced by pressure overload possibly through two pathways. The dotted lines indicate the hypothesized chain of event. One of the pathways attenuated immune activation mediated by KLF5 upregulation, while the other pathway blocked the PPAR-α downregulation that causes metabolic alteration. ICG001 inhibited the binding of CREB-binding protein (CBP) to β-catenin and then reduced the expression of KLF5 leading to the reduction of macrophage recruitment and TGF-β. Inhibition of CBP and β-catenin complex formation by ICG001 prevented accumulation of lactate, aspartate, and alanine and improved the metabolism of branched-chain amino acid (BCAA). Oxidative stress was reduced by ICG001 according to the ratio of reduced and oxidized glutathione. Both pathways ameliorated cardiac hypertrophy and fibrosis and ultimately prevented HF.

Possible Homo sapiens genes, matched automatically to the figure's text: KLF5, CP, TGFB1, TGFB2, TGFB3, CTNNB1, PPARA, ARID4B
